# GALR3 (made or released through GALR3+GPR151)
Organism: Homo sapiens

Ligands in cell-cell communication lists:
- GAL (Galanin peptides): listed by CellPhoneDB v5; Signaling by Galanin; ligand-receptor
- GALP (Galanin-like peptide): listed by CellPhoneDB v5; Signaling by Galanin; ligand-receptor
- SPX (Spexin): listed by CellPhoneDB v5; Signaling by Spexin precursor; ligand-receptor